lacto-N-neotetraose
Rattus norvegicus, Comparative Toxicogenomics Database, MeSH C013084

Effects on cell and tissue processes:
- [[Dietary Sucrose co-treated with lard] affects metabolic process] which results in increased abundance of lacto-N-neotetraose, in Serum (PMID 32581811)
- nuciferine inhibits the reaction [[[Dietary Sucrose co-treated with lard] affects metabolic process] which results in increased abundance of lacto-N-neotetraose], in Serum (PMID 32581811)
